# ER membrane protein complex subunit 2
KEGG ortholog K23563
Symbol: EMC2, TTC35

[Functional classification]
* KEGG Orthology (KO) > Brite Hierarchies > Protein families: genetic information processing > Membrane trafficking
* Membrane trafficking > Endoplasmic reticulum (ER) - Golgi transport > Others > ER membrane protein complex

[Genes in model organisms]
* Homo sapiens (human): EMC2
* Mus musculus (house mouse): Emc2
* Drosophila melanogaster (fruit fly): EMC2A, EMC2B
* Caenorhabditis elegans (nematode): emc-2
* Saccharomyces cerevisiae (budding yeast): EMC2
* Arabidopsis thaliana (thale cress): AT3G04830, AT5G28220
* Rattus norvegicus (rat): Emc2
* Danio rerio (zebrafish): emc2
* Schizosaccharomyces pombe (fission yeast): oca3
* Oryza sativa japonica (Japanese rice): 4328161

[Cross-references]
* TC: 3.A.27.1

[References]
* Dreger M et al. Nuclear envelope proteomics: novel integral membrane proteins of the inner nuclear membrane. Proc Natl Acad Sci U S A 98:11943-8 (2001) doi:10.1073/pnas.211201898
